Pathway figure: Biosynthetic pathway of C
Paper: Biosynthesis and Immunogenicity of Glucosylceramide in Cryptococcus neoformans and Other Human Pathogens . Ryan Rhome, et al. Eukaryot Cell. 2007 Oct;6(10):1715-1726. PMC2043385, F3
Automatic matches of the figure's words to Homo sapiens gene names (unchecked): MOGS

Caption: Biosynthetic pathway of C. neoformans GlcCer.
